TMEM177 (Homo sapiens): relations recorded in Comparative Toxicogenomics Database

TMEM177 is affected by (-)-demecolcine [PMID 23649840]; (-)-epigallocatechin 3-gallate [PMID 22079256]; Arsenic Trioxide [PMID 24356939]; Copper [PMID 20971185]; Delta(9)-tetrahydrocannabinol [PMID 29691375]; N(alpha)-methyl-L-tryptophan [PMID 31054353]; Rosiglitazone [PMID 20847119]; Silver [PMID 26014281]; Vincristine [PMID 23649840]; acrylamide [PMID 32763439]; aflatoxin B1 [PMID 30157460]; all-trans-retinoic acid [PMID 33167477]; benzo[a]pyrene [PMID 27901495]; benzo[a]pyrene diol epoxide I [PMID 20382639]; chromium(6+) [PMID 30690063]; cobalt dichloride [PMID 19376846]; copper(II) sulfate [PMID 19549813]; cyclosporin A [PMID 20106945, 25562108, 27989131]; ethyl methanesulfonate [PMID 23649840]; formaldehyde [PMID 20655997, 23649840]; hexachlorocyclohexane [PMID 24356939]; menadione [PMID 20044591]; methyl methanesulfonate [PMID 23649840]; ochratoxin A [PMID 24356939]; perfluorooctanoic acid [PMID 36326898].
TMEM177 is affected by pioglitazone [PMID 20847119]; potassium chromate [PMID 22079256, 22714537]; sodium dodecyl sulfate [PMID 31734321]; temozolomide [PMID 31758290]; tert-butyl hydroperoxide [PMID 15336504, 20847119]; troglitazone [PMID 20847119]; tunicamycin [PMID 22378314]; urethane [PMID 28818685]; valproic acid [PMID 28001369].